Fat
Organism: Homo sapiens
Source: UniProt tissue, tissue

Members (9):
ADAMTS12, ADAMTS7, COL4A3, FNIP2, MRAP, PNRC1, SLC51A, SLC51B, VSIR